Ortholog: lipoprotein YgeR
KEGG ortholog K12943
Symbol: ygeR

Functional classification
- KEGG Orthology (KO) > Not Included in Pathway or Brite > Unclassified: signaling and cellular processes > Structural proteins

Genes in model organisms
- Escherichia coli K-12 MG1655: actS
- Pseudomonas aeruginosa PAO1: PA4924

Cross-references
- COG: COG0739
